Ubiquinone biosynthesis in Aedes aegypti (Yellowfever mosquito) (Culex aegypti)

Class: Cofactor biosynthesis

Member: Ubiquinone biosynthesis protein COQ4 homolog, mitochondrial, gene AAEL014646, UniProt Q16FT5, EC 4.1.1.130
  a 4-hydroxy-3-methoxy-5-(all-trans-polyprenyl)benzoate + H(+) = a 2-methoxy-6-(all-trans-polyprenyl)phenol + CO2 [RHEA:81179]
  Cofactors: Zn(2+)
  Location: Mitochondrion inner membrane; Peripheral membrane protein; Matrix side
  Evidence for the pathway: by sequence model
Member: 4-hydroxybenzoate polyprenyltransferase, mitochondrial, gene coq2, UniProt Q16QL3, EC 2.5.1.39
  an all-trans-polyprenyl diphosphate + 4-hydroxybenzoate = a 4-hydroxy-3-(all-trans-polyprenyl)benzoate + diphosphate [RHEA:44504]
  Cofactors: Mg(2+)
  Location: Mitochondrion inner membrane; Multi-pass membrane protein; Matrix side
  Function: Catalyzes the prenylation of para-hydroxybenzoate (PHB) with an all-trans polyprenyl group. Mediates the second step in the final reaction sequence of coenzyme Q (CoQ) biosynthesis, which is the condensation of the polyisoprenoid side chain with PHB, generating the first membrane-bound Q intermediate.
  Evidence for the pathway: by sequence model
